Phosphatidic Acids
Mus musculus, Comparative Toxicogenomics Database, MeSH D010712

Phosphatidic Acids results in increased secretion of protein:
- Il1b, Il6, Tnf (PMID 16354768)

Phosphatidic Acids results in increased phosphorylation of protein:
- Jak2 (PMID 16354768)

Phosphatidic Acids results in increased activity of protein:
- Mtor (PMID 16537399)

Phosphatidic Acids results in increased expression of mRNA:
- Ptgs2 (PMID 12872987)

Interactions in context:
- alpha-cyano-(3,4-dihydroxy)-N-benzylcinnamide inhibits the reaction [Phosphatidic Acids results in increased phosphorylation of AKT1 protein] (PMID 16354768)
- [[CYP3A11 protein co-treated with CYP3A16 protein co-treated with CYP3A25 protein co-treated with CYP3A41A protein co-treated with CYP3A44 protein co-treated with CYP3A57 protein co-treated with CYP3A59 protein] affects the susceptibility to Dietary Fats] which affects the abundance of Phosphatidic Acids (PMID 29738703)
- alpha-cyano-(3,4-dihydroxy)-N-benzylcinnamide inhibits the reaction [Phosphatidic Acids results in increased secretion of IL1B protein] (PMID 16354768)
- alpha-cyano-(3,4-dihydroxy)-N-benzylcinnamide inhibits the reaction [Phosphatidic Acids results in increased secretion of IL6 protein] (PMID 16354768)
- Phosphatidic Acids inhibits the reaction [Ethanol results in decreased phosphorylation of and results in decreased activity of MAPK1 protein] (PMID 18358832)
- Phosphatidic Acids results in increased phosphorylation of and results in increased activity of MAPK1 protein (PMID 18358832)
- U 0126 inhibits the reaction [Phosphatidic Acids results in increased phosphorylation of and results in increased activity of MAPK1 protein] (PMID 18358832)
- Phosphatidic Acids inhibits the reaction [Ethanol results in decreased phosphorylation of and results in decreased activity of MAPK3 protein] (PMID 18358832)
- Phosphatidic Acids results in increased phosphorylation of and results in increased activity of MAPK3 protein (PMID 18358832)
- U 0126 inhibits the reaction [Phosphatidic Acids results in increased phosphorylation of and results in increased activity of MAPK3 protein] (PMID 18358832)
- Phosphatidic Acids results in increased phosphorylation of and affects the localization of STAT1 protein (PMID 16354768)
- Phosphatidic Acids results in increased phosphorylation of and affects the localization of STAT3 protein (PMID 16354768)

Effects on cell and tissue processes:
- [[Air Pollutants results in increased abundance of Particulate Matter] which affects glycerophospholipid metabolic process] which results in increased abundance of Phosphatidic Acids, in Liver (PMID 36858098)
- [Clarithromycin affects glycerophospholipid metabolic process] which results in decreased abundance of Phosphatidic Acids, in Cerebral Cortex (PMID 34458952)
- Phosphatidic Acids inhibits the reaction [cobaltous chloride results in increased positive regulation of apoptotic process], in Neurons, Cell Line, Tumor (PMID 23251428)
